Caption: Schematic representation of a new signaling mechanism that connects Panx1/P2X7R signaling with lipid metabolism and lipid-mediated ROCK signaling and regulation of myoblast blebbing/migration/fusion which is important for efficient muscle regeneration. Panx1-regulated P2X7 receptors can signal through PLD and A2 (PLA2); the resulting lysophosphatidic acid (LPA) then causes dynamic membrane blebbing via a pathway dependent on Rho-associated kinase (ROCK). Interaction between Panx1 and P2X7 receptors leads to further activation of the pannexin channel through a positive feedback loop that has been reported previously (; ). Perturbation of any component of these signaling pathways results in decreased blebbing and reduced myoblast migration and fusion.
Paper: Pannexin 1 Regulates Skeletal Muscle Regeneration by Promoting Bleb-Based Myoblast Migration and Fusion Through a Novel Lipid Based Signaling Mechanism. Katia Suarez-Berumen, et al. Front Cell Dev Biol. 2021;9:736813. PMC8523994, F7
Pathway figure: Pannexin 1 Regulates Skeletal Muscle Regeneration by Promoting Bleb-Based Myoblast Migration and Fusion Through a Novel Lipid Based Signaling Mechanism
